# Lectin-Induced Complement Pathway (SMP0063898, PW064906)

Organism: Homo sapiens
Category: Protein Pathway / Immunological; Pathogen-Activated Signaling; Cellular Response

## Description
The lectin-induced complement pathway, also known as the MBL pathway, is a complement activation pathway that is triggered by mannose-binding lectin binding to sugars found on carbohydrates found on pathogens. Unlike other complement pathways, this pathways components do not bind directly to the antibodies attached to the pathogen. The bacteria that MBL binds to include listeria, salmonella, and HIV-1.

## Steps
1. Complement C2 (C2) => Complement C2-B (C2) + Complement C2-A (C2)
2. Complement C3 (C3) => Complement C3b (C3) + Complement C3a (C3)
3. Complement C4 (C4A, C4B) => Complement C4-A (C4A) + Complement C4-B (C4B)
4. Complement C4-B (C4B) + Complement C2-A (C2) => C3C5 convertase (2) (C4B, C2)
5. Complement C3b (C3) + C3C5 convertase (2) (C4B, C2) => C2a,C3b,C4b Convertase (C3, C4B, C2)
6. Complement C5 (C5) => Complement C5a (C5) + Complement C5b (C5)
7. C2a,C3b,C4b Convertase (C3, C4B, C2) + Complement C5b (C5) => C2a,C3b,C4b,C5b convertase (C3, C4B, C2, C5)
8. C2a,C3b,C4b,C5b convertase (C3, C4B, C2, C5) + Complement component C6 (C6) => C2a,C3b,C4b,C5b convertase (Homo sapiens)_Complement component C6 (Homo sapiens) (C3, C4B, C2, C5, C6)
9. C2a,C3b,C4b,C5b convertase (Homo sapiens)_Complement component C6 (Homo sapiens) (C3, C4B, C2, C5, C6) + Complement component C7 (C7) => C2a,C3b,C4b Convertase (C3, C4B, C2) + C5,C6,C7 convertase (C7, C6, C5)
10. C5,C6,C7 convertase (C7, C6, C5) + Complement component C8 alpha chain (C8A) => Complement component C8  (Homo sapiens)_C5,C6,C7 convertase (Homo sapiens) (C7, C6, C5, C8A)
11. Complement component C8  (Homo sapiens)_C5,C6,C7 convertase (Homo sapiens) (C7, C6, C5, C8A) + Complement component C9 (C9) => MAC (Membrane Attack Complex) (C7, C8A, C9, C6, C5)

## Regulation
Mannan-binding lectin serine protease 1 (MASP1) activates (+) MBL2,MASP1,MASP2 complex (MBL2, MASP2, MASP1)
Carbohydrate activates (+) MBL2,MASP1,MASP2 complex (MBL2, MASP2, MASP1)
Mannan-binding lectin serine protease 2 (MASP2) activates (+) MBL2,MASP1,MASP2 complex (MBL2, MASP2, MASP1)
MBL2,MASP1,MASP2 complex (MBL2, MASP2, MASP1) activates (+) Complement C4 (C4A, C4B)
MBL2,MASP1,MASP2 complex (MBL2, MASP2, MASP1) activates (+) Complement C2 (C2) with Mg++

## Proteins
Complement C5a (C5, P01031); Complement C4-A (C4A, P0C0L4); Complement C4-B (C4B, P0C0L5); Complement component C8 alpha chain (C8A, P07357); Complement component C7 (C7, P10643); Complement component C6 (C6, P13671); Complement component C9 (C9, P02748); Complement C5b (C5, P01031); Complement C5 (C5, P01031); Complement C2-B (C2, P06681); Complement C2 (C2, P06681); Complement C2-A (C2, P06681); Mannan-binding lectin serine protease 2 (MASP2, O00187); Mannan-binding lectin serine protease 1 (MASP1, P48740); Complement C3 (C3, P01024); Complement C3a (C3, P01024); Complement C3b (C3, P01024); Mannose-binding protein C (MBL2, P11226)

## Metabolites
Carbohydrate

## References
PMID 8240317, PMID 8018603, PMID 8921412, PMID 16029433, PMID 9087411, PMID 10330290, PMID 2450948, PMID 2477486, PMID 2590164, PMID 8575831, PMID 9759862, PMID 14989716, PMID 1988494, PMID 8012361, PMID 2949737, PMID 2493504, PMID 8326124